Nfil3 (MGI:MGI:109495)
Organism: Mus musculus
Type: Gene Ontology causal activity model

Annotated activities:
- Nfil3 has RNA polymerase II cis-regulatory region sequence-specific DNA binding; input Il13 [direct assay: PMID 21460847]
- Nfil3 acts causally upstream of or within positive regulation of gene expression (input Il13) [mutant phenotype: PMID 21460847]
- Nfil3 acts causally upstream of or within positive regulation of gene expression (input Il10) [direct assay: PMID 21460847]
- Nfil3 acts causally upstream of or within cellular response to interleukin-4 [direct assay: PMID 9798653]